MNXR148866: R04645

Reaction: UDP-N-acetyl-alpha-D-galactosamine + a beta-D-Gal-(1->3)-beta-D-GlcNAc-(1->3)-beta-D-Gal-(1->4)-beta-D-Glc-(1<->1')-Cer(d18:1(4E)) = UDP + Ceramidepentasaccharide
Not balanced or not checked.

The same reaction in each source database:
- KEGG R04645: 1,3-beta-D-Galactosyl-N-acetyl-D-glucosaminyl-1,3-beta-D-galactosyl-1,4-D-glucosylceramide + UDP-N-acetyl-D-galactosamine <=> Ceramidepentasaccharide + UDP
- ModelSEED rxn06755 (R04645): UDP-N-acetyl-D-galactosamine + Lc4Cer = UDP + Ceramidepentasaccharide
